hsa-miR-4656
Homo sapiens, miRTarBase

Content: experimentally tested microRNA to target interactions; genes are those of the organism named

Weak evidence from HITS-CLIP, PMID 19536157 (6):
NFASC SLC39A11 ZSCAN25 HLA-B DAO SLC2A8

Weak evidence from HITS-CLIP, PMID 23313552 (3):
- ADCY9 (adenylate cyclase 9)
- COX6B1 (cytochrome c oxidase subunit 6B1)
- FOLR1 (folate receptor alpha)

Weak evidence from HITS-CLIP, PMID 23824327 (10):
- TIAL1 (TIA1 cytotoxic granule associated RNA binding protein like 1)
- CNBP (CCHC-type zinc finger nucleic acid binding protein)
- ELK1 (ETS transcription factor ELK1)
- POU2F3 (POU class 2 homeobox 3)
- GDE1 (glycerophosphodiester phosphodiesterase 1)
- MED28 (mediator complex subunit 28)
- PMEPA1 (prostate transmembrane protein, androgen induced 1)
- RAD54L2 (RAD54 like 2)
- FBXO25 (F-box protein 25)
- FAM151B (family with sequence similarity 151 member B)

Weak evidence from PAR-CLIP, PMID 20371350 (5):
SOX4, DMRT2, PEX26, RNF4, TAF8

Weak evidence from PAR-CLIP, PMID 21572407 (2):
PPP2CA, PRORP

Weak evidence from PAR-CLIP, PMID 22012620 (1):
FADS6

Weak evidence from PAR-CLIP, PMID 22100165 (3):
LAPTM5, SLC10A3, TIMM8B

Weak evidence from PAR-CLIP, PMID 22291592 (1):
- DRP2 (dystrophin related protein 2)

Weak evidence from PAR-CLIP, PMID 23446348 (2):
SPTBN2, SH3BP4

Weak evidence from PAR-CLIP, PMID 23592263 (13):
PLXND1, CCNF, PCSK9, POM121C, SLC35H1, BCL7B, ZBTB7A, MTHFSD, SEMA3F, RAB5B, TMEM91, KBTBD12, PHF19

Weak evidence from PAR-CLIP, PMID 26701625 (17):
- ADGRL1 (adhesion G protein-coupled receptor L1)
- AKT1S1 (AKT1 substrate 1)
- BARX2 (BARX homeobox 2)
- CASP10 (caspase 10)
- CLDN4 (claudin 4)
- COL1A1 (collagen type I alpha 1 chain)
- DCAKD (dephospho-CoA kinase domain containing)
- FBXW8 (F-box and WD repeat domain containing 8)
- FGF19 (fibroblast growth factor 19)
- FSCN1 (fascin actin-bundling protein 1)
- HIF1AN (hypoxia inducible factor 1 subunit alpha inhibitor)
- INAFM1 (InaF motif containing 1)
- MAFG (MAF bZIP transcription factor G)
- MAP1S (microtubule associated protein 1S)
- PKM (pyruvate kinase M1/2)
- SLC7A1 (solute carrier family 7 member 1)
- TRIM28 (tripartite motif containing 28)

Weak evidence from PAR-CLIP, PMID 27292025 (8):
ABCG8, IFITM3, KLF13, MCRIP2, ORC6, SKI, SLC12A7, UBALD2
